Reaction: PMF (MNXM01) [side 1] + Histidyl-Lysyl-Alanine (MNXM744743) [side 1] = PMF (MNXM01) [side 2] + Histidyl-Lysyl-Alanine (MNXM744743) [side 2]
Mass and charge balanced. Transport between compartments.

The same reaction in each source database:
- BiGG: H+ [cytosol] + Histidyl-Lysyl-Alanine [cytosol] = H+ [extracellular] + Histidyl-Lysyl-Alanine [extracellular]
- VMH: h [extracellular] + Histidyl-Lysyl-Alanine [extracellular] => h [cytosol] + Histidyl-Lysyl-Alanine [cytosol]

Names: Transport of HisLysAla, Extracellular

Source identifiers: BiGG HISLYSALAt, VMH HISLYSALAt
MetaNetX MNXR158206
